TOR1A
Organism: Homo sapiens
Identifier: O14656
Protein name: Torsin-1A

Regulation collected from pathway and interaction resources:
KLC1 (Kinesin light chain 1) activates TOR1A [SIGNOR; PMID 14970196]
THAP1 (THAP domain-containing protein 1) represses transcription of TOR1A [ExTRI, GEREDB, GOA; PMID 20976771]
Binding partners, no direction known: KRTAP10-7 [HINT, IntAct; PMID 25910212, 25416956]; LRRC7 [HPRD, SPIKE; PMID 15767459, 17145710]; SNCA [BioGRID, HPRD, Wang; PMID 11438481]; TOR1AIP2 [HINT, HPRD, IntAct, SPIKE; PMID 15767459, 23569223, 25352667, 27490483, 33961781, 17145710]; TOR1AIP2 [HINT, HPRD, IntAct, SPIKE; PMID 15767459, 23569223, 25352667, 27490483, 33961781, 17145710]; TOR1B [BioGRID, HINT, HPRD; PMID 15147511, 33961781]

Intercellular roles and location: intracellular, transmembrane